Crosstalk network amid Alzgset-overrepresented pathways
Analyzing the genes related to Alzheimer’s disease via a network and pathway-based approach. Yan-Shi Hu, et al. Alzheimers Res Ther. 2017;9:29. PMC5406904, F1

Crosstalk network amid Alzgset-overrepresented pathways. Vertices, biological pathways; lines, crosstalks among pathways. Width of one line (edge) shows direct proportion with the crosstalk level of a given pathway pair. Nodes tagged with numbers represent the following corresponding pathways: 1, intestinal immune network for IgA production; 2, toll-like receptor signaling pathway; 3, cytokine–cytokine receptor interaction; 4, hematopoietic cell lineage; 5, TNF signaling pathway; 6, apoptosis; 7, Fcε RI signaling pathway
